Correlation of SARS-CoV-2 to cancer: Carcinogenic or anticancer? (Review)
Correlation of SARS-CoV-2 to cancer: Carcinogenic or anticancer? (Review). Ying-Shuang Li, et al. Int J Oncol. 2022 Apr;60(4):42. PMC8923649, F5

Association between SARS-CoV-2 infection and androgen receptor signaling. Activation of androgen receptor complex promotes the expression of TMPRSS2, while inhibiting ACE2 activities. In addition, activation of tumor suppressor gene PTEN inhibits the progression of prostatic cancer by suppressing the alternative pathway of androgen receptor, while preventing against SARS-CoV-2 infection in host cells. Dotted lines indicate mecha- nisms that have yet to be validated. SARS-CoV-2, Severe acute respiratory syndrome coronavirus 2; TMPRSS2, transmembrane serine protease 2; ACE, angiotensin-converting enzyme inhibitor; AR, androgen response; ARE, androgen response element; HSP, heat shock protein; PTEN, gene of phosphate and tension homology deleted on chromosome 10.

Automatic matches of the figure's words to Homo sapiens gene names (unchecked): AR, ACE2, TMPRSS2, PTEN, BAD
Automatic matches of the figure's words to Mus musculus gene names (unchecked): Ar, Ace2, 106821731, Tmprss2, Pten, Bad
